indigoidine biosynthetic gene cluster from Streptomyces chromofuscus (MIBiG BGC0000375)

Organism: Streptomyces chromofuscus (NCBI taxon 42881)
Biosynthetic class: NRPS, Type I
Locus: JX499187.1
Annotation: completeness unknown, quality questionable.

Compounds
- indigoidine: C10H8N4O4, 248.0546 Da; SMILES C\1=C(C(=O)NC(=O)/C1=C/2\C=C(C(=O)NC2=O)N)N; bioactivity: antibacterial; database ids pubchem:5492261

Genes, in cluster order
- AFV27433.1: transmembrane transporter. predicted role: transport
- indC (AFV27434.1): indigoidine synthase. predicted role: biosynthetic; domain order AMP-binding - PCP
- indA (AFV27435.1): IndA
- indB (AFV27436.1): putative phosphatase. predicted role: biosynthetic, additional
- AFV27437.1: phosphoribosyl transferase-type I domain protein

References: PMID 23053349